nas-39 (WB:WBGene00003555)
GO-CAM causal activity model. Organism: Caenorhabditis elegans.

Annotated activities:
- nas-39 has metallopeptidase activity [sequence similarity: PMID 20109220]